Acyl chain remodelling of PG

Organism: Homo sapiens
Source: Reactome R-HSA-1482925; GO: phosphatidylglycerol acyl-chain remodeling (GO:0036148)

In the acyl chain remodelling pathway (Lands cycle), phosphatidylglycerol (PG) is hydrolyzed by phopholipases and subsequently reacylated by acyltransferases. These cycles modify the fatty acid composition of glycerophospholipids to generate diverse molecules asymmetrically distributed in the cell membrane. The events occur additionally in the inner mitochondria membranes (IM) as well as in the endoplasmic reticulum (ER) membrane (Ghomashchi et al. 2010, Singer et al. 2002, Cao et al. 2008, Yang et al. 2004, Nie et al. 2010).
Evidence (PubMed): 12359733, 20705608, 18458083, 20025994, 15485873

Parent pathway: Glycerophospholipid biosynthesis

Steps, following the curated links (steps without a link are placed after those that make their inputs), forming a cycle whose starting point here is arbitrary:

Step 1. 2-acyl LPG is acylated to PG by LPGAT
Equation: 2-acyl LPG [endoplasmic reticulum membrane] + acyl-CoA [cytosol] → PG [endoplasmic reticulum membrane] + CoA-SH [cytosol]
Catalyst: LPGAT [endoplasmic reticulum membrane], 2-acylglycerol-3-phosphate O-acyltransferase activity (EC 2.3.1.52)
At the endoplasmic reticulum (ER) membrane, lysophospholipid acyltransferases acylate 2-acyl lysophosphatidylglycerol (LPG) to form phosphatidylglycerol (PG). The lysophospholipid acyltransferases involved are: lysophosphatidylcholine acyltransferase 1 (LPCAT1) (Nakanishi et al. 2006, Chen et al. 2006), lysophospholipid acyltransferase LPCAT4 (LPCAT4) aka LPEAT2 (Cao et al. 2008, Ye et al. 2005); or acyl-CoA:lysophosphatidylglycerol acyltransferase (LPGAT1) (Yang et al. 2004).
Where:
  2-acyl LPG = 2-acyl-sn-glycero-3-phosphoglycerol
  PG = 1,2-diacyl-sn-glycero-3-phospho-(1'-sn-glycerol)(1-)
  CoA-SH = coenzyme A(4-)
  LPGAT = any of LPCAT1, LPCAT4, LPGAT1
Evidence (PubMed): 16864775, 16704971, 18458083, 16243729, 15485873
Leads to: step 4, step 2, step 5
Leads on, in another pathway, to: PG transports from the ER membrane to the late endosome membrane (in Synthesis of BMP)

Step 2. PG is hydrolyzed to 1-acyl LPG by PLA2G2A
Equation: PG [endoplasmic reticulum membrane] + H2O [cytosol] → 1-acyl LPG [endoplasmic reticulum membrane] + LCFA(-) [endoplasmic reticulum membrane]
Catalyst: PLA2G2A:Ca2+ [endoplasmic reticulum membrane], A2-type glycerophospholipase activity (EC 3.1.1.4)
At the endoplasmic reticulum (ER) membrane, phosphatidylglycerol (PG) is hydrolyzed, and has one of its acyl chains cleaved off, by membrane-associated phospholipase A2 gamma 2A, PLA2G2A (Singer et al. 2002), to form 1-acyl lysophosphatidylglycerol (LPG).
Where:
  1-acyl LPG = 1-acyl-sn-glycero-3-phosphoglycerol
  LCFA(-) = long-chain fatty acid anion
  PLA2G2A:Ca2+ = complex of PLA2G2A, Ca2+
Evidence (PubMed): 12359733
Follows, from another pathway: PC is transphosphatidylated to PG by PLD1-4/6 (in Synthesis of PG)
Leads to: step 3

Step 3. 1-acyl LPG is acylated to PG by LPGAT
Equation: 1-acyl LPG [endoplasmic reticulum membrane] + acyl-CoA [cytosol] → PG [endoplasmic reticulum membrane] + CoA-SH [cytosol]
Catalyst: LPGAT [endoplasmic reticulum membrane], 1-acylglycerol-3-phosphate O-acyltransferase activity (EC 2.3.1.51)
At the endoplasmic reticulum (ER) membrane, lysophospholipid acyltransferases acylate 1-acyl lysophosphatidylglycerol (LPG) to form phosphatidylglycerol (PG). The lysophospholipid acyltransferases involved are: lysophosphatidylcholine acyltransferase 1 (LPCAT1) (Nakanishi et al. 2006, Chen et al. 2006), lysophospholipid acyltransferase LPCAT4 (LPCAT4) aka LPEAT2 (Cao et al. 2008, Ye et al. 2005); or acyl-CoA:lysophosphatidylglycerol acyltransferase (LPGAT1) (Yang et al. 2004).
Evidence (PubMed): 16864775, 16704971, 18458083, 16243729, 15485873
Leads to: step 4, step 2, step 5
Leads on, in another pathway, to: PG transports from the ER membrane to the late endosome membrane (in Synthesis of BMP)

Step 4. PG is hydrolyzed to 2-acyl LPG by PLA2[14]
Equation: PG [endoplasmic reticulum membrane] + H2O [cytosol] → LCFA(-) [endoplasmic reticulum membrane] + 2-acyl LPG [endoplasmic reticulum membrane]
Catalyst: PLA2(14) [cytosol], glycerophospholipid phospholipase A1 activity (EC 3.1.1.32)
At the endoplasmic reticulum (ER) membrane, phosphatidylglycerol (PG) is hydrolyzed, and has one of its acyl chains cleaved off, by cytosolic phospholipase A2 delta/zeta (PLA2G4D/F) (Ghomashchi et al. 2010) to form 2-acyl lysophosphatidylglycerol (LPG). Cytosolic phospholipase A2 enzymes show not only PLA2 hydrolyzing activity to form the 1-acyl lysophospholipid but also have a degree of PLA1 activity, producing a 2-acyl lysophospholipid.
Where:
  PLA2(14) = any of PLA2G4D, PLA2G4F
Evidence (PubMed): 20705608
Follows, from another pathway: PC is transphosphatidylated to PG by PLD1-4/6 (in Synthesis of PG)
Leads to: step 1

Step 5. PG is hydrolyzed to 1-acyl LPG by PLA2[1]
Equation: PG [endoplasmic reticulum membrane] + H2O [cytosol] → 1-acyl LPG [endoplasmic reticulum membrane] + LCFA(-) [endoplasmic reticulum membrane]
Catalyst: PLA2(1) [cytosol], A2-type glycerophospholipase activity (EC 3.1.1.4)
At the endoplasmic reticulum (ER) membrane, phosphatidylglycerol (PG) is hydrolyzed, and has one of its acyl chains cleaved off, by cytosolic phospholipase A2 alpha/beta/delta/zeta (PLA2G4A/B/D/F) (Ghomashchi et al. 2010) to form 1-acyl lysophosphatidylglycerol (LPG).
Where:
  PLA2(1) = any of PLA2G4A:Ca2+, PLA2G4B, PLA2G4D, PLA2G2F
  PLA2G4A:Ca2+ = complex of 2 Ca2+, PLA2G4A
Evidence (PubMed): 20705608
Follows, from another pathway: PC is transphosphatidylated to PG by PLD1-4/6 (in Synthesis of PG)
Leads to: step 3

Step 6. 1-acyl LPG is acylated to PG by CRLS1 (IM)
Equation: acyl-CoA [mitochondrial matrix] + 1-acyl LPG [mitochondrial inner membrane] → PG [mitochondrial inner membrane] + CoA [mitochondrial matrix]
Catalyst: CRLS1 [mitochondrial inner membrane], 1-acylglycerol-3-phosphate O-acyltransferase activity (EC 2.3.1.51)
At the inner mitochondrial (IR) membrane, cardiolipin synthase (CRLS1) acylates 1-acyl lysophosphatidylglycerol (LPG) to form phosphatidylglycerol (PG) (Nie et al. 2010).
Where:
  CoA = coenzyme A(4-)
Evidence (PubMed): 20025994
Leads to: step 7, step 9

Step 7. PG is hydrolysed to 2-acyl LPG by PLA2G4B (IM)
Equation: PG [mitochondrial inner membrane] + H2O [mitochondrial matrix] → 2-acyl LPG [mitochondrial inner membrane] + LCFA(-) [mitochondrial inner membrane]
Catalyst: PLA2G [mitochondrial inner membrane], glycerophospholipid phospholipase A1 activity (EC 3.1.1.32)
At the inner mitochondrial (IR) membrane, phosphatidylglycerol (PG) is hydrolysed, and has one of its acyl chains cleaved off, by phospholipase A2 beta (PLA2G4B) (Ghomashchi et al. 2010) to form 2-acyl lysophosphatidylglycerol (LPG). Phospholipase A2 enzymes show not only PLA2 hydrolysing activity to form the 1-acyl lysophospholipid but also have a degree of PLA1 activity, producing a 2-acyl lysophospholipid.
Where:
  PLA2G = any of PLA2G4B, PLA2G4D, PLA2G4F
Evidence (PubMed): 20705608
Follows, from another pathway: PTPMT1 dephosphorylates PGP to PG (in Synthesis of PG)
Leads to: step 8

Step 8. 2-acyl LPG is acylated to PG by CRLS1 (IM)
Equation: 2-acyl LPG [mitochondrial inner membrane] + acyl-CoA [mitochondrial matrix] → PG [mitochondrial inner membrane] + CoA [mitochondrial matrix]
Catalyst: CRLS1 [mitochondrial inner membrane], 2-acylglycerol-3-phosphate O-acyltransferase activity (EC 2.3.1.52)
At the inner mitochondrial membrane (IM), cardiolipin synthase (CRLS1) acylates 2-acyl lysophosphatidylglycerol (LPG) to form phosphatidylglycerol (PG) (Nie et al. 2010).
Evidence (PubMed): 20025994
Leads to: step 7, step 9

Step 9. PG is hydrolyzed to 1-acyl LPG by PLA2G4B (IM)
Equation: PG [mitochondrial inner membrane] + H2O [mitochondrial matrix] → LCFA(-) [mitochondrial inner membrane] + 1-acyl LPG [mitochondrial inner membrane]
Catalyst: PLA2G [mitochondrial inner membrane], A2-type glycerophospholipase activity (EC 3.1.1.4)
At the inner mitochondrial membrane (IM), phosphatidylglycerol (PG) is hydrolyzed, and has one of its acyl chains cleaved off, by phospholipase A2 beta (PLA2G4B) to form 1-acyl lysophosphatidylglycerol (LPG) (Ghomashchi et al. 2010, Singer et al. 2002).
Evidence (PubMed): 12359733, 20705608
Follows, from another pathway: PTPMT1 dephosphorylates PGP to PG (in Synthesis of PG)
Leads to: step 6

Step 10. PG is hydrolyzed to 1-acyl LPG by PLA2[16]
Equation: H2O [extracellular region] + PG [plasma membrane] → 1-acyl LPG [plasma membrane] + LCFA(-) [plasma membrane]
Catalyst: PLA2(16) [extracellular region], A2-type glycerophospholipase activity (EC 3.1.1.4)
Negative regulators: PLA2R1(21-?) [extracellular region]
At the plasma membrane, phosphatidylglycerol (PG) is hydrolyzed, removing one of its acyl groups, to 1-acyl lysophosphatidylglycerol (LPG) by secretory phospholipase A2 proteins (Singer et al. 2002, Ishizaki et al. 1999). These include: Group IB (PLA2G1B) (Grataroli et al. 1982); Group IIA (PLA2G2A) (Seilhamer et al. 1989); Group IID (PLA2G2D) (Ishizaki et al. 1999); Group IIE (PLA2G2E) (Suzuki et al. 2000); Group IIF (PLA2G2F) (Valentin et al. 2000); Group III (PLA2G3) (Murakami et al. 2003, Murakami et al. 2005); Calcium-dependent Group V (PLA2G5) (Chen et al. 1994); Group X (PLA2G10) (Cupillard et al. 1997, Pan et al. 2002); and Group XIIA (PLA2G12A) (Gelb et al. 2000, Murakami et al. 2003).
Where:
  PLA2(16) = any of PLA2G1B:Ca2+, PLA2G2A:Ca2+, PLA2G2D:Ca2+, PLA2G2E:Ca2+, PLA2G2F:Ca2+, PLA2G3:Ca2+, PLA2G5:Ca2+, PLA2G10:Ca2+, PLA2G12A:Ca2+
  PLA2G1B:Ca2+ = complex of Ca2+, PLA2G1B
  PLA2G2D:Ca2+ = complex of Ca2+, PLA2G2D
  PLA2G2E:Ca2+ = complex of Ca2+, PLA2G2E
  PLA2G2F:Ca2+ = complex of Ca2+, PLA2G2F
  PLA2G3:Ca2+ = complex of Ca2+, PLA2G3
  PLA2G5:Ca2+ = complex of Ca2+, PLA2G5
  PLA2G10:Ca2+ = complex of Ca2+, PLA2G10
  PLA2G12A:Ca2+ = complex of Ca2+, PLA2G12A
Evidence (PubMed): 9188469, 12359733, 15863501, 7060561, 10455175, 2925608, 11112443, 12522102, 11830583, 8300559, 11031251, 10681567, 12161451

Genes (18): CRLS1, LPCAT1, LPCAT4, LPGAT1, PLA2G10, PLA2G12A, PLA2G1B, PLA2G2A, PLA2G2D, PLA2G2E, PLA2G2F, PLA2G3, PLA2G4A, PLA2G4B, PLA2G4D, PLA2G4F, PLA2G5, PLA2R1